Curated chemical-gene interactions, Comparative Toxicogenomics Database (part 9 of 9)
Organism: Rattus norvegicus

- [the compound results in increased arachidonic acid metabolic process] which results in increased abundance of Thromboxane B2 analog, in Liver (PMID 32387183)
- [the compound results in increased arachidonic acid metabolic process] which results in increased icosanoid metabolic process, in Liver (PMID 32387183)
- [[the compound results in increased arachidonic acid metabolic process] which results in increased icosanoid metabolic process] which results in increased abundance of Eicosapentaenoic Acid, in Liver (PMID 32387183)
- [the compound results in increased arachidonic acid metabolic process] which results in increased leukotriene metabolic process, in Liver (PMID 32387183)
- [[the compound results in increased arachidonic acid metabolic process] which results in increased leukotriene metabolic process] which results in decreased abundance of Leukotriene D4, in Liver (PMID 32387183)
- [[the compound results in increased arachidonic acid metabolic process] which results in increased leukotriene metabolic process] which results in decreased abundance of leukotriene F-4, in Liver (PMID 32387183)
- [[the compound results in increased arachidonic acid metabolic process] which results in increased leukotriene metabolic process] which results in increased abundance of leukotriene B3, in Liver (PMID 32387183)
- [[the compound results in increased arachidonic acid metabolic process] which results in increased leukotriene metabolic process] which results in increased abundance of Leukotriene B4, in Liver (PMID 32387183)
- [[the compound results in increased arachidonic acid metabolic process] which results in increased leukotriene metabolic process] which results in increased abundance of Leukotriene C4, in Liver (PMID 32387183)
- [[the compound results in increased arachidonic acid metabolic process] which results in increased leukotriene metabolic process] which results in increased abundance of N-acetylleukotriene E4, in Liver (PMID 32387183)
- [the compound results in increased arachidonic acid metabolic process] which results in increased prostanoid metabolic process, in Liver (PMID 32387183)
- [[the compound results in increased arachidonic acid metabolic process] which results in increased prostanoid metabolic process] which results in increased abundance of 11-deoxy-15-keto-13,14-dihydro-11 beta,16-cycloprostaglandin E2, in Liver (PMID 32387183)
- [[the compound results in increased arachidonic acid metabolic process] which results in increased prostanoid metabolic process] which results in increased abundance of Dinoprostone, in Liver (PMID 32387183)
- [[the compound results in increased arachidonic acid metabolic process] which results in increased prostanoid metabolic process] which results in increased abundance of prostaglandin B2, in Liver (PMID 32387183)
- the compound results in increased bile acid metabolic process, in Liver (PMID 28487374)
- the compound results in increased bile acid metabolic process, in Serum (PMID 28487374)
- [the compound results in increased bile acid metabolic process] which results in decreased abundance of Glycochenodeoxycholic Acid, in Liver (PMID 28487374)
- [the compound results in increased bile acid metabolic process] which results in decreased abundance of Glycochenodeoxycholic Acid, in Serum (PMID 28487374)
- [the compound results in increased bile acid metabolic process] which results in decreased abundance of Glycocholic Acid, in Liver (PMID 28487374)
- [the compound results in increased bile acid metabolic process] which results in decreased abundance of Glycocholic Acid, in Serum (PMID 28487374)
- [the compound results in increased bile acid metabolic process] which results in decreased abundance of Taurochenodeoxycholic Acid, in Liver (PMID 28487374)
- [the compound results in increased bile acid metabolic process] which results in decreased abundance of Taurocholic Acid, in Liver (PMID 28487374)
- [the compound results in increased bile acid metabolic process] which results in increased abundance of Taurochenodeoxycholic Acid, in Serum (PMID 28487374)
- [the compound results in increased bile acid metabolic process] which results in increased abundance of Taurocholic Acid, in Serum (PMID 28487374)
- the compound affects calcium ion homeostasis, in Brain, Cell Line, Tumor (PMID 26988466)
- the compound affects cell cycle, in Liver, Cell Line (PMID 23196670)
- the compound results in decreased cell cycle, in Hepatocytes, Cell Line, Tumor (PMID 9712901)
- [the compound results in increased activity of AHR protein] which results in decreased cell cycle, in Hepatocytes, Cell Line, Tumor (PMID 9712901)
- the compound results in decreased cell differentiation, in Mammary Glands, Animal (PMID 7588483)
- 2-(4-morpholinyl)-8-phenyl-4H-1-benzopyran-4-one inhibits the reaction [the compound results in increased cell population proliferation], in Microglia, Cell Line, Transformed (PMID 24231000)
- EIF2S1 mutant form promotes the reaction [the compound results in decreased cell population proliferation], in PC12 Cells (PMID 24932542)
- Resveratrol inhibits the reaction [the compound results in decreased cell population proliferation], in Genitalia, Male, Mesoderm (PMID 29935225)
- Resveratrol inhibits the reaction [the compound results in increased cell population proliferation], in Prostate, Epithelial Cells (PMID 29935225)
- salubrinal inhibits the reaction [the compound results in decreased cell population proliferation], in PC12 Cells (PMID 24932542)
- the compound results in decreased cell population proliferation, in Mammary Glands, Animal, Epithelial Cells (PMID 7588483)
- the compound results in decreased cell population proliferation, in PC12 Cells (PMID 24932542)
- the compound results in decreased cell population proliferation, in Genitalia, Male, Mesoderm (PMID 29935225)
- the compound results in decreased cell population proliferation, in Genitalia, Male, Epithelial Cells (PMID 29935225)
- the compound results in increased cell population proliferation, in Microglia, Cell Line, Transformed (PMID 24231000)
- the compound results in increased cell population proliferation, in Prostate, Epithelial Cells (PMID 29935225)
- the compound results in increased cellular aromatic compound metabolic process, in Liver, Cell Line, Tumor (PMID 15087167)
- the compound affects cellular metabolic process, in Kidney Tubules, Proximal, Epithelial Cells (PMID 33387578)
- [the compound affects cellular metabolic process] which results in decreased secretion of aminomalonic acid, in Kidney Tubules, Proximal, Epithelial Cells (PMID 33387578)
- [the compound affects cellular metabolic process] which results in decreased secretion of Niacin, in Kidney Tubules, Proximal, Epithelial Cells (PMID 33387578)
- [the compound affects cellular metabolic process] which results in increased secretion of Glycine, in Kidney Tubules, Proximal, Epithelial Cells (PMID 33387578)
- [the compound affects cellular metabolic process] which results in increased secretion of Ornithine, in Kidney Tubules, Proximal, Epithelial Cells (PMID 33387578)
- [the compound affects cellular metabolic process] which results in increased secretion of Pantothenic Acid, in Kidney Tubules, Proximal, Epithelial Cells (PMID 33387578)
- [the compound affects cellular metabolic process] which results in increased secretion of Valine, in Kidney Tubules, Proximal, Epithelial Cells (PMID 33387578)
- the compound results in decreased cellular metabolic process, in Spermatozoa (PMID 32031418)
- the compound affects cellular response to toxic substance, in Liver (PMID 24355419)
- AHR protein affects the reaction [the compound results in increased cholesterol biosynthetic process], in Serum (PMID 26278112)
- the compound results in increased cholesterol biosynthetic process, in Serum (PMID 26278112)
- the compound affects contact inhibition, in Liver, Cell Line (PMID 23196670)
- the compound results in increased detection of oxidative stress, in Testis (PMID 32031418)
- [the compound results in increased detection of oxidative stress] which results in increased abundance of Hydrogen Peroxide, in Testis (PMID 32031418)
- [the compound results in increased detection of oxidative stress] which results in increased abundance of Malondialdehyde, in Testis (PMID 32031418)
- the compound results in decreased embryo implantation, in Uterus (PMID 32031418)
- the compound results in decreased estradiol secretion, in Serum (PMID 31063829)
- the compound results in decreased estrogen biosynthetic process, in Serum (PMID 30172648)
- the compound affects estrous cycle (PMID 30172648, 31063829)
- the compound affects female gonad development, in Corpus Luteum (PMID 32234510)
- the compound results in decreased germ cell development, in Ovary (PMID 30172648)
- the compound results in decreased glutathione peroxidase activity, in Testis (PMID 32031418)
- Resveratrol inhibits the reaction [the compound affects hypermethylation of CpG island], in Mammary Glands, Animal (PMID 24136580)
- the compound affects hypermethylation of CpG island, in Mammary Glands, Animal (PMID 24136580)
- the compound results in increased lactate dehydrogenase activity, in Testis (PMID 32031418)
- AHR protein affects the reaction [the compound results in increased leukocyte migration involved in inflammatory response], in Liver (PMID 26278112)
- the compound results in increased leukocyte migration involved in inflammatory response, in Liver (PMID 26278112)
- the compound results in increased leukotriene B4 biosynthetic process, in Liver (PMID 28487374)
- the compound affects male gonad development, in Testis (PMID 32031418)
- the compound affects male mating behavior (PMID 32031418)
- Resveratrol inhibits the reaction [the compound affects mammary duct terminal end bud growth], in Mammary Glands, Animal (PMID 24136580)
- the compound affects mammary duct terminal end bud growth, in Mammary Glands, Animal (PMID 24136580)
- Adenosine Diphosphate promotes the reaction [the compound results in increased membrane lipid catabolic process], in Microsomes, Liver (PMID 3114917)
- alpha-Tocopherol inhibits the reaction [the compound results in increased membrane lipid catabolic process] (PMID 6506766)
- Butylated Hydroxyanisole inhibits the reaction [the compound results in increased membrane lipid catabolic process] (PMID 6506766)
- Deferoxamine inhibits the reaction [the compound results in increased membrane lipid catabolic process], in Liver (PMID 2362077)
- Deferoxamine inhibits the reaction [the compound results in increased membrane lipid catabolic process], in Microsomes, Liver (PMID 3114917)
- Edetic Acid promotes the reaction [the compound results in increased membrane lipid catabolic process], in Microsomes, Liver (PMID 3114917)
- Ferric Compounds promotes the reaction [the compound results in increased membrane lipid catabolic process], in Microsomes, Liver (PMID 3114917)
- Ferrous Compounds promotes the reaction [the compound results in increased membrane lipid catabolic process], in Microsomes, Liver (PMID 3114917)
- Iron, Dietary deficiency inhibits the reaction [the compound results in increased membrane lipid catabolic process], in Liver (PMID 3378510)
- Iron, Dietary promotes the reaction [the compound results in increased membrane lipid catabolic process], in Liver (PMID 3378510)
- retinol acetate inhibits the reaction [the compound results in increased membrane lipid catabolic process] (PMID 6506766)
- [the compound results in increased abundance of Hydrogen Peroxide] which results in increased membrane lipid catabolic process, in Microsomes, Liver (PMID 3020934)
- the compound results in increased membrane lipid catabolic process (PMID 6506766)
- the compound results in increased membrane lipid catabolic process, in Liver, Cell Nucleus (PMID 2251677, 2362077, 2554534)
- the compound results in increased membrane lipid catabolic process, in Liver, Subcellular Fractions (PMID 2362077)
- the compound results in increased membrane lipid catabolic process, in Microsomes, Liver (PMID 2251677, 3114917, 6661579)
- the compound results in increased membrane lipid catabolic process, in Liver (PMID 10771135, 3359422, 3378510)
- the compound results in increased membrane lipid catabolic process, in Adrenal Glands, Microsomes (PMID 8296318)
- the compound results in increased membrane lipid catabolic process, in Liver, Mitochondria (PMID 2251677)
- the compound results in increased membrane lipid catabolic process, in Brain (PMID 10771135)
- the compound results in increased membrane lipid catabolic process, in Testis, Mitochondria (PMID 11836019)
- the compound results in increased membrane lipid catabolic process, in Testis, Microsomes (PMID 11836019)
- the compound results in increased membrane lipid catabolic process, in Epididymis, Spermatozoa (PMID 11914781, 12734642)
- the compound results in increased membrane lipid catabolic process, in Testis (PMID 12355564)
- the compound results in increased membrane lipid catabolic process, in Epididymis (PMID 12734642)
- Vitamin E inhibits the reaction [the compound results in increased membrane lipid catabolic process], in Testis (PMID 12355564)
- the compound results in increased mitochondrial DNA replication, in Liver, Mitochondria (PMID 33677009)
- the compound results in increased mitochondrial DNA replication, in Lung, Mitochondria (PMID 33677009)
- AHR mRNA promotes the reaction [the compound results in decreased multicellular organism growth] (PMID 28487374)
- the compound results in decreased multicellular organism growth (PMID 28487374)
- the compound results in decreased negative regulation of cell proliferation involved in contact inhibition, in Liver, Stem Cells, Cell Line (PMID 25843524)
- the compound results in increased negative regulation of cellular metabolic process, in Liver, Hepatocytes, Cell Line, Tumor (PMID 29908305)
- the compound results in increased negative regulation of gene expression, epigenetic, in Liver (PMID 26455773)
- the compound results in increased negative regulation of multicellular organism growth, in Body Regions (PMID 32387183)
- the compound results in increased negative regulation of organ growth, in Adipose Tissue (PMID 32387183)
- the compound affects ovarian follicle development, in Ovarian Follicle (PMID 31063829, 32234510)
- the compound results in decreased placenta development, in Placenta (PMID 24475139)
- the compound promotes the reaction [Camptothecin results in increased positive regulation of apoptotic process], in Liver, Stem Cells, Cell Line (PMID 25843524)
- Fursultiamin inhibits the reaction [the compound results in decreased positive regulation of ATP biosynthetic process], in Fetus, Brain (PMID 28070105)
- Fursultiamin inhibits the reaction [[the compound results in decreased positive regulation of ATP biosynthetic process] which results in decreased abundance of Adenosine Triphosphate], in Fetus, Brain (PMID 28070105)
- the compound results in decreased positive regulation of ATP biosynthetic process, in Fetus, Brain (PMID 28070105)
- [the compound results in decreased positive regulation of ATP biosynthetic process] which results in decreased abundance of Adenosine Triphosphate, in Fetus, Brain (PMID 28070105)
- Thioctic Acid inhibits the reaction [the compound results in decreased positive regulation of ATP biosynthetic process], in Fetus, Brain (PMID 28070105)
- Thioctic Acid inhibits the reaction [[the compound results in decreased positive regulation of ATP biosynthetic process] which results in decreased abundance of Adenosine Triphosphate], in Fetus, Brain (PMID 28070105)
- AHR gene mutant form inhibits the reaction [the compound inhibits the reaction [Lipopolysaccharides results in increased positive regulation of cell population proliferation]], in Spleen, B-Lymphocytes (PMID 27590929)
- the compound inhibits the reaction [Lipopolysaccharides results in increased positive regulation of cell population proliferation], in Spleen, B-Lymphocytes (PMID 27590929)
- the compound results in increased positive regulation of cell population proliferation, in Liver, Stem Cells, Cell Line (PMID 25843524)
- Resveratrol inhibits the reaction [the compound results in increased positive regulation of cell size], in Muscle, Striated, Cell Line (PMID 19969063)
- the compound results in increased positive regulation of cell size, in Muscle, Striated, Cell Line (PMID 19969063)
- the compound results in increased positive regulation of hippo signaling, in Liver, Stem Cells, Cell Line (PMID 25843524)
- AHR gene mutant form inhibits the reaction [the compound inhibits the reaction [Lipopolysaccharides results in increased positive regulation of immunoglobulin production]], in Spleen, B-Lymphocytes (PMID 27590929)
- the compound inhibits the reaction [Lipopolysaccharides results in increased positive regulation of immunoglobulin production], in Spleen, B-Lymphocytes (PMID 27590929)
- AHR gene mutant form inhibits the reaction [the compound results in decreased positive regulation of myeloid leukocyte differentiation], in Spleen (PMID 27590929)
- the compound results in decreased positive regulation of myeloid leukocyte differentiation, in Spleen (PMID 27590929)
- the compound results in increased positive regulation of neutrophil extravasation, in Liver (PMID 28487374)
- AHR mRNA promotes the reaction [the compound results in decreased positive regulation of organ growth], in Thymus Gland (PMID 28487374)
- the compound results in decreased positive regulation of organ growth, in Thymus Gland (PMID 28487374)
- the compound results in increased positive regulation of organ growth, in Liver (PMID 32387183)
- the compound promotes the reaction [Adenosine Monophosphate results in increased positive regulation of protein serine/threonine kinase activity], in Fetus, Brain (PMID 28070105)
- Thioctic Acid inhibits the reaction [the compound promotes the reaction [Adenosine Monophosphate results in increased positive regulation of protein serine/threonine kinase activity]], in Fetus, Brain (PMID 28070105)
- the compound results in increased positive regulation of transcription from RNA polymerase II promoter involved in cellular response to chemical stimulus, in Hepatocytes, Cell Line, Tumor (PMID 26022396)
- Resveratrol inhibits the reaction [the compound results in decreased prostatic bud formation], in Genitalia, Male (PMID 29935225)
- the compound results in decreased prostatic bud formation, in Genitalia, Male (PMID 29935225)
- the compound results in increased regulation of fatty acid metabolic process, in Liver (PMID 28487374)
- the compound results in increased regulation of fatty acid metabolic process, in Serum (PMID 28487374)
- [the compound results in increased regulation of fatty acid metabolic process] which results in decreased abundance of 5,12,20-trihydroxy-6,8,10,14-eicosatetraenoic acid, in Liver (PMID 28487374)
- [the compound results in increased regulation of fatty acid metabolic process] which results in decreased abundance of 5,12,20-trihydroxy-6,8,10,14-eicosatetraenoic acid, in Serum (PMID 28487374)
- [the compound results in increased regulation of fatty acid metabolic process] which results in decreased abundance of 5-hydroxy-6,8,11,14-eicosatetraenoic acid, in Liver (PMID 28487374)
- [the compound results in increased regulation of fatty acid metabolic process] which results in decreased abundance of 6-Ketoprostaglandin F1 alpha, in Serum (PMID 28487374)
- [the compound results in increased regulation of fatty acid metabolic process] which results in decreased abundance of alpha-Linolenic Acid, in Liver (PMID 28487374)
- [the compound results in increased regulation of fatty acid metabolic process] which results in decreased abundance of alpha-Linolenic Acid, in Serum (PMID 28487374)
- [the compound results in increased regulation of fatty acid metabolic process] which results in decreased abundance of arachidonic acid 5-hydroperoxide, in Liver (PMID 28487374)
- [the compound results in increased regulation of fatty acid metabolic process] which results in decreased abundance of Leukotriene C4, in Liver (PMID 28487374)
- [the compound results in increased regulation of fatty acid metabolic process] which results in decreased abundance of Myristic Acid, in Serum (PMID 28487374)
- [the compound results in increased regulation of fatty acid metabolic process] which results in increased abundance of 20-carboxyleukotriene B4, in Serum (PMID 28487374)
- [the compound results in increased regulation of fatty acid metabolic process] which results in increased abundance of 5-hydroxy-6,8,11,14-eicosatetraenoic acid, in Serum (PMID 28487374)
- [the compound results in increased regulation of fatty acid metabolic process] which results in increased abundance of Arachidonic Acid, in Liver (PMID 28487374)
- [the compound results in increased regulation of fatty acid metabolic process] which results in increased abundance of Leukotriene B4, in Liver (PMID 28487374)
- [the compound results in increased regulation of fatty acid metabolic process] which results in increased abundance of Leukotriene B4, in Serum (PMID 28487374)
- [the compound results in increased regulation of fatty acid metabolic process] which results in increased abundance of Leukotriene E4, in Serum (PMID 28487374)
- [the compound results in increased regulation of fatty acid metabolic process] which results in increased abundance of Oleic Acid, in Liver (PMID 28487374)
- [the compound results in increased regulation of fatty acid metabolic process] which results in increased abundance of Oleic Acid, in Serum (PMID 28487374)
- [the compound results in increased regulation of fatty acid metabolic process] which results in increased abundance of Palmitic Acid, in Serum (PMID 28487374)
- the compound affects regulation of gene expression by genomic imprinting, in Liver (PMID 26455773)
- the compound results in decreased regulation of organ growth, in Testis (PMID 11836019, 12355564)
- the compound results in decreased regulation of organ growth, in Epididymis (PMID 11836019, 12355564, 1462355)
- the compound results in decreased regulation of organ growth, in Seminal Vesicles (PMID 11836019, 12355564, 1462355)
- the compound results in decreased regulation of organ growth, in Prostate (PMID 11836019, 12355564)
- Vitamin E inhibits the reaction [the compound results in decreased regulation of organ growth], in Testis (PMID 12355564)
- Vitamin E inhibits the reaction [the compound results in decreased regulation of organ growth], in Epididymis (PMID 12355564)
- Vitamin E inhibits the reaction [the compound results in decreased regulation of organ growth], in Seminal Vesicles (PMID 12355564)
- Vitamin E inhibits the reaction [the compound results in decreased regulation of organ growth], in Prostate (PMID 12355564)
- the compound results in increased response to oxidative stress, in Liver (PMID 10771135, 11521753, 11979421)
- the compound results in increased response to oxidative stress, in Brain (PMID 10771135)
- the compound results in increased response to oxidative stress, in Testis, Mitochondria (PMID 11836019)
- the compound results in increased response to oxidative stress, in Testis, Microsomes (PMID 11836019)
- the compound results in increased response to oxidative stress, in Epididymis, Spermatozoa (PMID 11914781, 12734642)
- the compound results in increased response to oxidative stress, in Testis (PMID 12355564)
- the compound results in increased response to oxidative stress, in Epididymis (PMID 12734642)
- Vitamin E inhibits the reaction [the compound results in increased response to oxidative stress], in Testis (PMID 12355564)
- the compound affects spermatogenesis, in Epididymis (PMID 32031418)
- the compound results in decreased spermatogenesis, in Testis (PMID 12355564)
- Vitamin E inhibits the reaction [the compound results in decreased spermatogenesis], in Testis (PMID 12355564)
- the compound results in decreased sperm motility, in Spermatozoa (PMID 32031418)
- the compound results in decreased superoxide dismutase activity, in Testis (PMID 32031418)
- AHR gene mutant form inhibits the reaction [the compound results in decreased T cell lineage commitment], in Spleen (PMID 27590929)
- the compound results in decreased T cell lineage commitment, in Spleen (PMID 27590929)
- the compound affects telomere maintenance, in Liver (PMID 33022284)
- the compound affects telomere maintenance, in Lung (PMID 33022284)
- the compound affects testosterone biosynthetic process, in Serum (PMID 32031418)
- [the compound affects testosterone biosynthetic process] which results in decreased abundance of Testosterone, in Serum (PMID 32031418)
- AHR protein affects the reaction [the compound results in decreased triglyceride biosynthetic process], in Serum (PMID 26278112)
- the compound results in decreased triglyceride biosynthetic process, in Serum (PMID 26278112)
- AHR protein affects the reaction [the compound results in increased trophoblast cell migration], in Metrial Gland, Uterine Artery (PMID 34747641)
- the compound results in increased trophoblast cell migration, in Metrial Gland, Uterine Artery (PMID 34747641)
- the compound results in increased unsaturated fatty acid metabolic process, in Liver (PMID 32387183)
- [the compound results in increased unsaturated fatty acid metabolic process] which results in decreased abundance of Fatty Acids, Omega-3, in Liver (PMID 32387183)
- [the compound results in increased unsaturated fatty acid metabolic process] which results in increased abundance of Fatty Acids, Omega-6, in Liver (PMID 32387183)
- [the compound results in increased unsaturated fatty acid metabolic process] which results in increased abundance of resolvin D1, in Liver (PMID 32387183)
- [the compound results in increased unsaturated fatty acid metabolic process] which results in increased abundance of resolvin D2, in Liver (PMID 32387183)
- the compound results in decreased vasculature development, in Placenta, Capillaries (PMID 24475139)
- the compound results in decreased vasculature development, in Placenta, Erythrocytes (PMID 24475139)
- the compound results in increased xenobiotic metabolic process, in Microsomes, Liver (PMID 29162470)

Compound: Tetrachlorodibenzodioxin (MeSH D013749)
